Organism: Homo sapiens

Causal relations, from stimulus to outcome:
- L-glutamate(1-) (small molecule) [extracellular] up-regulates the quantity of 2-oxoglutarate(2-) (small molecule) as its precursor.
  Evidence (PMID 11254391; Bos taurus): Glutamate dehydrogenase is found in all organisms and catalyses the oxidative deamination of l-glutamate to 2-oxoglutarate.
  Evidence (PMID 11863375; Homo sapiens): Alanine aminotransferase (ALT) catalyzes the reversible transamination between alanine and 2-oxoglutarate to form pyruvate and glutamate, and thereby has a key role in the intermediary metabolism of glucose and amino acids. Two ALT isoenzymes are known to exist, but only one ALT gene has been cloned, GPT. In this study, we cloned a homolog of GPT and named it GPT2, and the corresponding protein ALT2
- L-glutamate(1-) (small molecule) [extracellular] up-regulates the quantity of L-glutamine zwitterion (small molecule) as its precursor.
  Evidence (PMID 30158707; Homo sapiens): Glutamine synthetase, encoded by the gene GLUL, is an enzyme that converts glutamate and ammonia to glutamine. certain cell types express glutamine synthetase (GS; also called glutamate-ammonia ligase; GLUL), the enzyme capable of de novo glutamine production from glutamate and ammonia in an ATP and Mg2+/Mn2+ requiring reaction.
- SLC1A5 (Neutral amino acid transporter B(0)) [receptor] up-regulates the quantity of L-glutamine zwitterion (small molecule) by relocalization.
  Evidence (PMID 26724577; Homo sapiens): Fourteen of them [[SLC transporters] , capable of transporting glutamine across the plasma membrane, are found in four families: SLC1, SLC6, SLC7, and SLC38. However, it is generally thought that the members of the SLC38 family are the principal transporters for glutamine.
- SLC38A2 (Sodium-coupled neutral amino acid symporter 2) [receptor] up-regulates the quantity of L-glutamine zwitterion (small molecule) by relocalization.
  Evidence (PMID 26724577; Homo sapiens): Fourteen of them [[SLC transporters] , capable of transporting glutamine across the plasma membrane, are found in four families: SLC1, SLC6, SLC7, and SLC38. However, it is generally thought that the members of the SLC38 family are the principal transporters for glutamine.
- SLC38A1 (Sodium-coupled neutral amino acid symporter 1) [receptor] up-regulates the quantity of L-glutamine zwitterion (small molecule) by relocalization.
  Evidence (PMID 26724577; Homo sapiens): Fourteen of them [[SLC transporters] , capable of transporting glutamine across the plasma membrane, are found in four families: SLC1, SLC6, SLC7, and SLC38. However, it is generally thought that the members of the SLC38 family are the principal transporters for glutamine.
- ammonium (small molecule) up-regulates the quantity of L-glutamine zwitterion (small molecule) as its precursor.
  Evidence (PMID 30158707; Homo sapiens): Glutamine synthetase, encoded by the gene GLUL, is an enzyme that converts glutamate and ammonia to glutamine. certain cell types express glutamine synthetase (GS; also called glutamate-ammonia ligase; GLUL), the enzyme capable of de novo glutamine production from glutamate and ammonia in an ATP and Mg2+/Mn2+ requiring reaction.
- GLS (Glutaminase kidney isoform, mitochondrial) up-regulates the quantity of L-glutamate(1-) (small molecule) [extracellular] by chemical modification.
  Evidence (PMID 22049910; Homo sapiens): Glutaminase (GLS1/2) catalyzes the conversion of L-glutamine to L-glutamate and ammonia.
- GOT2 (Aspartate aminotransferase, mitochondrial) up-regulates the quantity of L-glutamate(1-) (small molecule) [extracellular] by chemical modification.
  Evidence (PMID 31422819; Homo sapiens): This is a pyridoxal 5′-phosphate (PLP)-dependent enzyme that exists as cytosolic (GOT1) and intramitochondrial (GOT2) isoforms. Both isoforms catalyze the reversible interconversion of oxaloacetate and glutamate into aspartate and α-ketoglutarate. These enzymes are part of the malate-aspartate shuttle (MAS), a key player in intracellular NAD(H) redox homeostasis (Figure 1).
- GOT2 up-regulates the quantity of 2-oxoglutarate(2-) (small molecule) by chemical modification.
  Evidence (PMID 31422819; Homo sapiens): Both isoforms [GOT! AND GOT2] catalyze the reversible interconversion of oxaloacetate and glutamate into aspartate and α-ketoglutarate.
- ASNS (Asparagine synthetase [glutamine-hydrolyzing]) up-regulates the quantity of L-glutamate(1-) (small molecule) [extracellular] by chemical modification.
  Evidence (PMID 29084849; Homo sapiens): Asparagine synthetase (ASNS) converts aspartate and glutamine to asparagine and glutamate in an ATP-dependent reaction. ASNS is present in most, if not all, mammalian organs, but varies widely in basal expression. Human ASNS activity is highly responsive to cellular stress, primarily by increased transcription from a single gene located on chromosome 7.
- GLUL (Glutamine synthetase) up-regulates the quantity of L-glutamine zwitterion (small molecule) by chemical modification.
  Evidence (PMID 30158707; Homo sapiens): Glutamine synthetase, encoded by the gene GLUL, is an enzyme that converts glutamate and ammonia to glutamine. certain cell types express glutamine synthetase (GS; also called glutamate-ammonia ligase; GLUL), the enzyme capable of de novo glutamine production from glutamate and ammonia in an ATP and Mg2+/Mn2+ requiring reaction.
- GOT1 (Aspartate aminotransferase, cytoplasmic) up-regulates the quantity of L-glutamate(1-) (small molecule) [extracellular] by chemical modification.
  Evidence (PMID 26003525; Homo sapiens): Glutamate oxaloacetate transaminase (GOT) catalyzes the reversible reaction of l-aspartate and α-ketoglutarate into oxaloacetate and L-glutamate and plays a key role in carbon and nitrogen metabolism in all organisms. In human tissues, GOTs are pyridoxal 5'-phosphate-dependent (PLP) enzymes which exist in cytoplasm and mitochondrial forms, GOT1 and GOT2, respectively. GOT1 expression correlates with the growth of several tumors because cancer cells can utilize the amino acid glutamine to fuel anabolic processes, and therefore, GOT1 represents a new therapeutic target in cancer.
- GOT1 up-regulates the quantity of 2-oxoglutarate(2-) (small molecule) by chemical modification.
  Evidence (PMID 26003525; Homo sapiens): Glutamate oxaloacetate transaminase (GOT) catalyzes the reversible reaction of l-aspartate and α-ketoglutarate into oxaloacetate and L-glutamate and plays a key role in carbon and nitrogen metabolism in all organisms. In human tissues, GOTs are pyridoxal 5'-phosphate-dependent (PLP) enzymes which exist in cytoplasm and mitochondrial forms, GOT1 and GOT2, respectively. GOT1 expression correlates with the growth of several tumors because cancer cells can utilize the amino acid glutamine to fuel anabolic processes, and therefore, GOT1 represents a new therapeutic target in cancer.
- CPS1 (Carbamoyl-phosphate synthase [ammonia], mitochondrial) up-regulates the quantity of carbamoyl phosphate(2-) (small molecule) by chemical modification.
  Evidence (PMID 15096496; Homo sapiens): CPSase catalyzes the synthesis of carbamoyl phosphate from glutamine, bicarbonate, and two ATP molecules
- CPS1 up-regulates the activity of Pyrimidine biosynthesis (phenotype) (indirect).
  Evidence (PMID 15096496; Homo sapiens): CPSase catalyzes the rate-limiting step in de novo pyrimidine biosynthesis and, as discussed below, controls the flux through the pathway
- GMPS (GMP synthase [glutamine-hydrolyzing]) up-regulates the quantity of L-glutamate(1-) (small molecule) [extracellular] by chemical modification.
  Evidence (PMID 6698284; Homo sapiens): The de novo synthesis of guanosine monophosphate (GMP) involves the oxidation of inosine monophosphate (IMP) to xanthosine monophosphate (XMP) followed by amination to GMP. This latter reaction is catalyzed by GMP synthetase. (XMP: I.-glutamine amidoligase (AMP) EC 6.3.5.2).
- PPAT (Amidophosphoribosyltransferase) up-regulates the quantity of L-glutamate(1-) (small molecule) [extracellular] by chemical modification.
  Evidence (PMID 9914248; Homo sapiens): Glutamine PRPP amidotransferase (GPATase) catalyzes the first step of de novo purine biosynthesis, the conversion of 5-phosphoribosyl-(~)l-pyrophosphate (PRPP) to 5-phosphoribosyl-([3)l-amine (PRA). The nitrogen source for the reaction is the amide group of glutamine.
- PPAT down-regulates the quantity of L-glutamine zwitterion (small molecule) by chemical modification.
  Evidence (PMID 8106516; Homo sapiens): Two Genes for de Novo Purine Nucleotide Synthesis on Human Chromosome 4 Are Closely Linked and Divergently Transcribed"
- PPAT up-regulates the quantity of 5-phospho-beta-D-ribosylaminium(1-) (small molecule) by chemical modification.
  Evidence (PMID 8106516; Homo sapiens): Two Genes for de Novo Purine Nucleotide Synthesis on Human Chromosome 4 Are Closely Linked and Divergently Transcribed"
- PPAT up-regulates the activity of Purine_biosynthesis (phenotype) (indirect).
  Evidence (PMID 28029518; Homo sapiens): The first reaction in the de novo purine biosynthetic pathway is the conversion of PRPP to 5-phosphoribosylamine (PRA) by PRPP amidotransferase (PPAT) and is presumed to be rate-limiting.
- GFPT1 (Glutamine--fructose-6-phosphate aminotransferase [isomerizing] 1) up-regulates the quantity of L-glutamate(1-) (small molecule) [extracellular] by chemical modification.
  Evidence (PMID 21310273; Homo sapiens): GFPT1 catalyzes the transfer of an amino group from glutamine onto fructose-6-phosphate, yielding glucosamine-6-phosphate (GlcN-6-P) and glutamate. This transamidase reaction has been identified as the first and rate-limiting step of the hexosamine biosynthesis pathway, which is the obligatory source of essential amino sugars for the synthesis of glycoproteins, glycolipids, and proteoglycans
- GPT2 (Alanine aminotransferase 2) up-regulates the quantity of 2-oxoglutarate(2-) (small molecule) by chemical modification.
  Evidence (PMID 11863375; Homo sapiens): Alanine aminotransferase (ALT) catalyzes the reversible transamination between alanine and 2-oxoglutarate to form pyruvate and glutamate, and thereby has a key role in the intermediary metabolism of glucose and amino acids. Two ALT isoenzymes are known to exist, but only one ALT gene has been cloned, GPT. In this study, we cloned a homolog of GPT and named it GPT2, and the corresponding protein ALT2
- GLS2 (Glutaminase liver isoform, mitochondrial) up-regulates the quantity of L-glutamate(1-) (small molecule) [extracellular] by chemical modification.
  Evidence (PMID 22049910; Homo sapiens): Glutaminase (GLS1/2) catalyzes the conversion of L-glutamine to L-glutamate and ammonia.
- SIRT4 (NAD-dependent protein lipoamidase sirtuin-4, mitochondrial) down-regulates the activity of GLUD1 by glycosylation.
  Evidence (PMID 16959573; Homo sapiens): We show that SIRT4 is a mitochondrial enzyme that uses NAD to ADP-ribosylate and downregulate glutamate dehydrogenase (GDH) activity.
- RPS6K (protein family: RPS6KA5, RPS6KA4, RPS6KA3, RPS6KA2, RPS6KA1) up-regulates the activity of CAD by phosphorylation at Ser1859 (PPRIHRAsDPGLPAE).
  Evidence (PMID 23429703; Homo sapiens, HEK-293 cell): Activation of mTORC1 led to the acute stimulation of metabolic flux through the de novo pyrimidine synthesis pathway. mTORC1 signaling posttranslationally regulated this metabolic pathway via its downstream target ribosomal protein S6 kinase 1 (S6K1), which directly phosphorylates S1859 on CAD (carbamoyl-phosphate synthetase 2, aspartate transcarbamoylase, dihydroorotase), the enzyme that catalyzes the first three steps of de novo pyrimidine synthesis.
- 2-oxoglutarate(2-) (small molecule) up-regulates Citric_Acid_Cycle (phenotype) (indirect).
  Evidence (PMID 15953811; Homo sapiens): A branch-point metabolite α-ketoglutarate is generated in the TCA cycle during the oxidation of carbohydrates and fatty acids and by glutamate dehydrogenase during the oxidative deamination of glutamate. The enzymes that form the mitochondrial α-ketoglutarate– dehydrogenase complex (KGDHC), a key and arguably rate-limiting enzyme system of the tricarboxylic acid cycle, might mediate the interaction of these processes.
- L-glutamine zwitterion (small molecule) up-regulates the quantity of L-glutamate(1-) (small molecule) [extracellular] as its precursor.
  Evidence (PMID 22049910; Homo sapiens): Glutaminase (GLS1/2) catalyzes the conversion of L-glutamine to L-glutamate and ammonia.
  Evidence (PMID 8106516; Homo sapiens): Two Genes for de Novo Purine Nucleotide Synthesis on Human Chromosome 4 Are Closely Linked and Divergently Transcribed"
  Evidence (PMID 21310273; Homo sapiens): GFPT1 catalyzes the transfer of an amino group from glutamine onto fructose-6-phosphate, yielding glucosamine-6-phosphate (GlcN-6-P) and glutamate. This transamidase reaction has been identified as the first and rate-limiting step of the hexosamine biosynthesis pathway, which is the obligatory source of essential amino sugars for the synthesis of glycoproteins, glycolipids, and proteoglycans
  Evidence (PMID 6698284; Homo sapiens): The de novo synthesis of guanosine monophosphate (GMP) involves the oxidation of inosine monophosphate (IMP) to xanthosine monophosphate (XMP) followed by amination to GMP. This latter reaction is catalyzed by GMP synthetase. (XMP: I.-glutamine amidoligase (AMP) EC 6.3.5.2).
- L-glutamine zwitterion (small molecule) up-regulates the quantity of carbamoyl phosphate(2-) (small molecule) as its precursor.
  Evidence (PMID 15096496; Homo sapiens): CPSase catalyzes the synthesis of carbamoyl phosphate from glutamine, bicarbonate, and two ATP molecules
- L-glutamine zwitterion (small molecule) up-regulates the quantity of AMP (small molecule) as its precursor.
  Evidence (PMID 29084849; Homo sapiens): Asparagine synthetase (ASNS) converts aspartate and glutamine to asparagine and glutamate in an ATP-dependent reaction. ASNS is present in most, if not all, mammalian organs, but varies widely in basal expression. Human ASNS activity is highly responsive to cellular stress, primarily by increased transcription from a single gene located on chromosome 7.
- GLUD1 (Glutamate dehydrogenase 1, mitochondrial) up-regulates the quantity of 2-oxoglutarate(2-) (small molecule) by chemical modification.
  Evidence (PMID 11254391; Bos taurus): Glutamate dehydrogenase is found in all organisms and catalyses the oxidative deamination of l-glutamate to 2-oxoglutarate.
- CAD (Multifunctional protein CAD) up-regulates the activity of Pyrimidine biosynthesis (phenotype) (indirect).
  Evidence (PMID 15096496; Homo sapiens): The CPSase activity of CAD is the major locus of control of de novo pyrimidine biosynthesis
- CAD up-regulates the quantity of carbamoyl phosphate(2-) (small molecule) by chemical modification.
  Evidence (PMID 24332717; Homo sapiens): In animals, the first three reactions of the pathway are catalyzed by CAD, an 240 kDa multifunctional protein that combines glutamine-dependent carbamyl phosphate synthetase (GLNCPSase), aspartate transcarbamylase (ATCase), and dihydroorotase (DHOase) activities

Genes: ASNS, CAD, CPS1, GFPT1, GLS, GLS2, GLUD1, GLUL, GMPS, GOT1, GOT2, GPT2, PPAT, RPS6KA1, RPS6KA2, RPS6KA3, RPS6KA4, RPS6KA5, SIRT4, SLC1A5, SLC38A1, SLC38A2

Pathway: Glutamine metabolism
SIGNOR pathway: SIGNOR-GP